Reaction: NADP(+) + Alditol = Aldose + NADPH
Not balanced or not checked.
Compounds:
- NADP(+) (MNXM5; chebi:58349), C21H25N7O17P3, charge -3, SMILES NC(=O)C1=CC=C[N+]([C@@H]2O[C@H](COP(=O)([O-])OP(=O)([O-])OC[C@H]3O[C@@H](N4C=NC5=C4N=CN=C5N)[C@H](OP(=O)([O-])[O-])[C@@H]3O)[C@@H](O)[C@H]2O)=C1
- Alditol (MNXM740827; seedM:cpd11734), C2H5O2*, charge 0, SMILES [*]C(O)CO
- Aldose (MNXM733553; seedM:cpd11854), C2H3O2*, charge 0, SMILES [*]C(O)C=O
- NADPH (MNXM738702; chebi:57783), C21H26N7O17P3, charge -4, SMILES NC(=O)C1=CN([C@@H]2O[C@H](COP(=O)([O-])OP(=O)([O-])OC[C@H]3O[C@@H](N4C=NC5=C4N=CN=C5N)[C@H](OP(=O)([O-])[O-])[C@@H]3O)[C@@H](O)[C@H]2O)C=CC1

The same reaction in each source database:
- ModelSEED: NADP + Alditol = NADPH + H+ + Aldose

Names: Alditol:NADP+ 1-oxidoreductase; R02820; aldose reductase
EC numbers: 1.1.1.21 (aldose reductase)
Source identifiers: ModelSEED rxn06253
MetaNetX MNXR147860
